putative phosphatase
KEGG ortholog K07015
Symbol: yqeG
EC: 3.1.3.-

[Functional classification]
- KEGG Orthology (KO) > Not Included in Pathway or Brite > Unclassified: metabolism > Enzymes with EC numbers

[Genes in model organisms]
- Bacillus subtilis subsp. subtilis 168: yqeG
- Synechocystis sp. PCC 6803: slr0362

[Cross-references]
- COG: COG2179

[References]
- Terakawa A et al. Bacillus subtilis 5'-nucleotidases with various functions and substrate specificities. BMC Microbiol 16:249 (2016) PMID:27784292
